Pathway figure: Key mechanisms involved in TTFields-induced activation of AKT
Paper: Role of the PI3K/AKT signaling pathway in the cellular response to Tumor Treating Fields (TTFields). Anat Klein-Goldberg, et al. Cell Death Dis. 2025 Dec;16(1). PMC11950169, F6
Text mining of the figure suggests these Homo sapiens genes: RHOA, CDH2, BAD

Caption: A Activation through cell-surface interactions. Without treatment, the catalytic activity of GEF-H1 is attenuated by microtubule binding. TTFields exert directional forces on microtubules, leading to their disassembly and hence to the release of GEF-H1, promoting activation of the GEF-H1/RhoA/ROCK signaling pathway, leading to the formation of focal adhesions and activation of the downstream target FAK (1). This, in turn, leads to activation of the PI3K/AKT axis, with downstream inactivation of the pro-apoptotic protein BAD and subsequent cell survival (2). Co-application of TTFields with an inhibitor of the PI3K/AKT pathway blocks cell survival signals, sensitizing tumor cells to TTFields-induced cell death (3). B Activation through cell-cell interactions. Without treatment, N-cadherin forms adherens junctions between adjacent cells and triggers PI3K/AKT signaling. Exposure to TTFields potentiates multiple homophilic ligations of N-cadherin, thus elevating intercellular N-cadherin interactions (1), increasing PI3K/AKT signal amplitude, and augmenting BAD inactivation, consequently leading to cell survival (2). Co-application of TTFields with an inhibitor of the PI3K/AKT pathway blocks the cell survival signals, sensitizing the tumor cells to TTFields-induced cell death (3). Protein phosphorylation sites: GEF-H1, Ser886; FAK, Tyr397; PI3K p85, Tyr458; AKT, Ser473; BAD, Ser136
